Reaction: H2O + Ala-Ala-Gly <-> L-Alanine + L-Alanylglycine (SABIO-RK)

Lactococcus lactis subsp. cremoris: Aminopeptidases (EC 3.4.11), pepT (Q76HM7). Source: Characterization and kinetic analysis of enzyme-substrate recognition by three recombinant lactococcal tripeptidases (PMID 15752689).
  - Ala-Ala-Gly + H2O => L-Alanine + L-Alanylglycine; rate law Michaelis-Menten; recombinant; pH 7.5, 37 °C; kcat 1230 s^-1
Lactococcus lactis subsp. hordniae: Aminopeptidases (EC 3.4.11), pepT (Q84BV2). Source: Characterization and kinetic analysis of enzyme-substrate recognition by three recombinant lactococcal tripeptidases (PMID 15752689).
  - Ala-Ala-Gly + H2O => L-Alanine + L-Alanylglycine; rate law Michaelis-Menten; recombinant; pH 7.5, 37 °C; kcat 1640 s^-1
Lactococcus lactis subsp. lactis bv. Diacetylactis: Aminopeptidases (EC 3.4.11), pepT (Q76HM5). Source: Characterization and kinetic analysis of enzyme-substrate recognition by three recombinant lactococcal tripeptidases (PMID 15752689).
  - H2O + Ala-Ala-Gly => L-Alanine + L-Alanylglycine; rate law Michaelis-Menten; recombinant; pH 7.5, 37 °C; Km(Ala-Ala-Gly) 0.00129 ± 0.00023 M, kcat/Km(Ala-Ala-Gly) 5.66e+05 M^-1 s^-1, kcat 730 ± 52 s^-1